# yrhFG-yrzI

Organism: Bacillus subtilis 168
Source: DBTBS 4.1

Genes
Genes Synonyms Direction Genome position Function COG ID
yrhF
- 2780525..2780893 COG5609S
yrhG
- 2779462..2780262 COG2116P
yrzI
- 2778923..2779072

 

Operon evidence: Northern blotting (2.0 kb transcript for yrhFG-yrzI, 1.3kb transcript for yrhF?)
Reference: Nguyen TT, et al. (2009)

Promoters

No Data

Terminator

No Data
